Reaction: H+ + NADPH + O2 + 2-Ethoxycinnamate <-> H2O + NADP+ + 2-Ethoxy-4-hydroxycinnamate (SABIO-RK)

Arabidopsis thaliana: trans-cinnamate 4-monooxygenase (EC 1.14.14.91), CYP73A5 (P92994). Source: Non-natural cinnamic acid derivatives as substrates of cinnamate 4-hydroxylase (PMID 17141284).
  - O2 + H+ + NADPH + 2-Ethoxycinnamate => 2-Ethoxy-4-hydroxycinnamate + H2O + NADP+; rate law Michaelis-Menten; recombinant; 30 °C; kcat/Km(2-Ethoxycinnamate) 1.8e+05 M^-1 s^-1, concentration(2-Ethoxycinnamate) 5e-07 to 4e-05 M, concentration(NADPH) 0.001 M, kcat 1.17 ± 0.2633 s^-1, Km(2-Ethoxycinnamate) 6.5e-06 ± 1.7e-06 M